VEZF1 (vascular endothelial zinc finger 1)
Homo sapiens, TRRUST v2

Content: regulatory links found by sentence-based text mining and checked by hand

Activated targets (1):
- IL3 (interleukin 3): PMID 8035792
